# TSC1-TSC2 complex

Organism: Homo sapiens

## Subunits
Hamartin (TSC1, UniProt Q92574). In complex with TSC2, inhibits the nutrient-mediated or growth factor-stimulated phosphorylation of S6K1 and EIF4EBP1 by negatively regulating mTORC1 signaling (PubMed:12271141, PubMed:28215400). Seems not to be required for TSC2 GAP activity towards RHEB (PubMed:15340059). Implicated as a tumor suppressor. Involved in microtubule-mediated protein transport, but this seems to be due to unregulated mTOR signaling (By similarity). Acts as a co-chaperone for HSP90AA1 facilitating HSP90AA1 chaperoning of protein clients such as kinases, TSC2 and glucocorticoid receptor NR3C1 (PubMed:29127155). Increases ATP binding to HSP90AA1 and inhibits HSP90AA1 ATPase activity (PubMed:29127155). Competes with the activating co-chaperone AHSA1 for binding to HSP90AA1, thereby providing a reciprocal regulatory mechanism for chaperoning of client proteins (PubMed:29127155). Recruits TSC2 to HSP90AA1 and stabilizes TSC2 by preventing the interaction between TSC2 and ubiquitin ligase HERC1 (PubMed:16464865, PubMed:29127155).
Tuberin (TSC2, UniProt P49815)